Caption: The left-hand scale indicates carbon oxidation state. The chloromethane utilization cmu pathway (bold arrows) funnels the chloromethane-derived methyl group into central metabolism via methylene-H4F (CH2 = H4F), while the methanol (CH3OH) oxidation pathway operates with formaldehyde (HCHO) as a metabolic intermediate (grey arrows). H4F- and H4MPT-dependent enzyme-mediated steps are depicted in blue and pink, respectively. Carbon assimilation operates via the serine cycle (Ser) coupled with the ethylmalonyl-CoA pathway (EMCP) . Spontaneous condensation of HCHO with H4F or H4MPT, and formaldehyde oxidation to methylene-H4F are shown with broken line. In the cmu pathway, the methyl group enters a specific H4F-oxidation pathway for energy production driven by the FolD and PurU enzymes. Protein-encoded genes or genes located on plasmid pCMU01 are shown in bold. Boxes and circles highlight proteins more abundant in chloromethane- and methanol grown-cultures, respectively. CmuA, methyltransferase/corrinoid-binding two-domain protein; CmuB, methylcobalamin:H4F methyltransferase; Fae, formaldehyde activating enzyme; Fch, methenyl-H4F cyclohydrolase; FDHs, formate dehydrogenases; Fhc, formyltransferase-hydrolase complex; FolD, bifunctional methylene-H4F dehydrogenase/cyclohydrolase; FtfL, formate-H4F ligase; Gck, glycerate kinase; GcvT, H4F-dependent aminomethyltransferase; HprA, hydroxypyruvate reductase; MDH, methanol dehydrogenase; MetF, methylene-H4F reductase; MtdA, bifunctional NAD(P)-dependant methylene-H4F and methylene-H4MPT dehydrogenase; MtdB, NAD(P)-dependent methylene-H4MPT dehydrogenase; Mch, methenyl-H4MPT cyclohydrolase; MtkA, malate thiokinase large subunit; MxaF, MDH alpha subunit, PurU, 10-formyl-H4F hydrolase; Sga, serine-glyoxylate aminotransferase . Plasmid pCMU01 encoded proteins with predicted functions include putative uncharacterized methyltransferases CmuC and CmuC2, the putative PaaE-like oxidoreductase, and the putative PQQ-linked dehydrogenase of unknown specificity XoxF2. GvcT may serve to transfer methyl groups from a wide range of substrates to H4F, as proposed for members that belong to the COG0354-related enzymes such as YgfZ .
Paper: The 380 kb pCMU01 Plasmid Encodes Chloromethane Utilization Genes and Redundant Genes for Vitamin B12- and Tetrahydrofolate-Dependent Chloromethane Metabolism in Methylobacterium extorquens CM4: A Proteomic and Bioinformatics Study. Sandro Roselli, et al. PLoS One. 2013;8(4):e56598. PMC3621897, F1
Pathway figure: The 380 kb pCMU01 Plasmid Encodes Chloromethane Utilization Genes and Redundant Genes for Vitamin B12- and Tetrahydrofolate-Dependent Chloromethane Metabolism in Methylobacterium extorquens CM4: A Proteomic and Bioinformatics Study
